The Sanpodo (Spdo) Family (TC 9.B.421)
======================================

Transporter Classification Database family. Class 9: Incompletely Characterized Transport Systems; subclass 9.B: Putative transport proteins.

The Sanpodo (Spdo) Family Sanpodo in D. melanogaster is involved in assymetic cell division and heart morphogenesis. It is a regulator of the Notch signaling pathway and plays a role in peripheral nervous system development including sensory nerve development. The regulated trafficking of Sanpodo, which potentiates receptor activity, plays a role in these processes. Medina-Yáñez et al. 2020 showed that increased phosphatidic acid, derived from phospholipase D action, leads to defects in binary cell-fate decisions that are compatible with ectopic Notch activation in precursor cells, where it is normally inactive. Null mutants in numb (TC# 8.A.87.3.1) or the alpha-subunit of Adaptor Protein complex-2 enhance dominantly this phenotype while removing a copy of Notch or sanpodo suppresses it. In vivo analyses show that Sanpodo localization decreases in acidic compartments, associated with increased internalization of Notch. Medina-Yáñez et al. 2020 proposed that phospholipase D-derived phosphatidic acid promotes ectopic Notch signalling by increasing receptor endocytosis and inhibiting Sanpodo trafficking towards acidic endosomes.